Organism: Homo sapiens
Source: CORUM
Purification: coimmunoprecipitation
Reference: PMID 11801738

Subunits (1):
- C1D (C1D nuclear receptor corepressor): Nuclear nucleic acid-binding protein C1D; 2 copies

Complex: C1D homodimer
Only the dimeric but not the monomeric form of C1D can interact with TRAX protein. The finding that the SDS-resistant homodimers of C1D and TRAX interact only after gamma-irradiation may indicate that a post-translational modification is required for the interaction.
Functions: protein-containing complex assembly
